Caption: A model depicting NF-κB-mediated innate antiviral response independent of IFN. Rapid activation of NF-κB by viruses like HPIV-3 via the MyD88 pathway early during infection in a replication-independent manner confers an intracellular antiviral state in the infected cells (Left). Similarly, viruses like RSV that induce NF-κB late after infection in a replication-dependent manner, produce TNF-α and/or IL-1β, which, by means of the paracrine mechanism, may prime uninfected cells (Right) after binding to its cognate receptors to establish an NF-κB-dependent antiviral state. In addition, exogenously added TNF-α or IL-1β, and the production of these cytokines after secondary adaptive response by immune cells, could prime uninfected cells to activate NF-κB-mediated antiviral response against viruses like VSV that do not induce NF-κB. TNFR, TNF-α receptor; IL-1βR, IL-1β receptor.
Paper: Temporal activation of NF-κB regulates an interferon-independent innate antiviral response against cytoplasmic RNA viruses. Santanu Bose, et al. Proc Natl Acad Sci U S A. 2003 Sep 16;100(19):10890-10895. PMC196898, F6
Pathway figure: A model depicting NFKB-mediated innate antiviral response independent of IFN
